Pathway figure: Amino acid, energy and Wnt signaling to mTORC1
Paper: Eukaryotic translation initiation factors as promising targets in cancer therapy. Peiqi Hao, et al. Cell Commun Signal. 2020;18:175. PMC7640403, Fig. 4
Text mining of the figure suggests these Homo sapiens genes: GSK3B, CASTOR1, CASTOR2, TSC1, TSC2, ENG, RHEB, HIF1A, SLC38A9, DEPTOR, MLST8, MTOR, FLCN, FNIP2

Caption: Schematic representation of amino acid, energy and Wnt signaling to mTORC1. Rag GTPases were identified as mediators of amino acid signaling to mTORC1. When an adequate supply of amino acids is present, an active Rag complex consists of GTP-bound Rag A or Rag B and GDP-bound Rag C or Rag D. The Rag complex is able to recruit and anchor mTORC1 to the lysosomal surface which facilitates mTORC1 activation by Rheb. Ragulator functions as a GEF for Rag A/B and also as a scaffold to help anchor the Rag complex to the lysosome. v-ATPase interacts with Ragulator and is required for mTORC1 activity. The GATOR1 complex functions upstream of the Rag complex as a GAP for Rag A/B GTPase and inhibits mTORC1 activity. The GATOR2 complex interacts with and inhibits GATOR1. Sestrin1/2 and CASTOR1/2 are cytosolic leucine and arginine sensor, respectively. The presence of leucine and arginine disrupts the association of Sestrin1/2 and CASTOR1/2 with GATOR2, resulting in the elimination of their inhibition towards GATOR2. SLC38A9 is an important lysosomal arginine sensor and amino acid transporter that directly interacts with Ragulator. FLCN and its binding partner FNIP2 were identified as Rag-interacting proteins with GAP activity for Rag C/D, but not for Rag A/B. Reduction in oxygen or energy levels are sensed by AMPK which can be activated by upstream kinase LKB1 under the conditions of the increased intracellular AMP/ATP and ADP/ATP ratios. The activated AMPK phosphorylates TSC2 and enhances its GAP activity towards Rheb-GTP, finally resulting in the inhibition of mTORC1 activity. Hypoxic stress also stabilizes the transcription factor HIF1α which drives the expression of REDD1. The latter is a negative regulator of mTORC1 activity. Additionally, the activated Wnt signaling pathway stimulates mTORC1 activity via GSK3β repression. Black arrows and red T-bars represent stimulatory and inhibitory signals, respectively
